Organism: Mesorhizobium japonicum (strain LMG 29417 / CECT 9101 / MAFF 303099) (Mesorhizobium loti (strain MAFF 303099))

Member: 7-cyano-7-deazaguanine synthase 1, gene queC1 (mll5798), UniProt Q98AZ0, EC 6.3.4.20
  7-carboxy-7-carbaguanine + NH4(+) + 2 ATP => 7-cyano-7-carbaguanine + 2 AMP + 2 diphosphate + 2 H(+) [RHEA:27982]
  7-carboxy-7-carbaguanine + ATP + H(+) => 7-carboxyadenylyl-7-carbaguanine + diphosphate [RHEA:85175]
  7-carboxyadenylyl-7-carbaguanine + NH4(+) => 7-amido-7-carbaguanine + AMP + 2 H(+) [RHEA:85179]
  7-amido-7-carbaguanine + ATP => 7-iminomethyladenylyl-7-carbaguanine + diphosphate [RHEA:85183]
  7-iminomethyladenylyl-7-carbaguanine => 7-cyano-7-carbaguanine + AMP + H(+) [RHEA:85187]
  Cofactors: Zn(2+)
  Evidence for the pathway: by sequence model
Member: 7-cyano-7-deazaguanine synthase 2, gene queC2 (mll5936), UniProt Q98AM3, EC 6.3.4.20
  7-carboxy-7-carbaguanine + NH4(+) + 2 ATP => 7-cyano-7-carbaguanine + 2 AMP + 2 diphosphate + 2 H(+) [RHEA:27982]
  7-carboxy-7-carbaguanine + ATP + H(+) => 7-carboxyadenylyl-7-carbaguanine + diphosphate [RHEA:85175]
  7-carboxyadenylyl-7-carbaguanine + NH4(+) => 7-amido-7-carbaguanine + AMP + 2 H(+) [RHEA:85179]
  7-amido-7-carbaguanine + ATP => 7-iminomethyladenylyl-7-carbaguanine + diphosphate [RHEA:85183]
  7-iminomethyladenylyl-7-carbaguanine => 7-cyano-7-carbaguanine + AMP + H(+) [RHEA:85187]
  Cofactors: Zn(2+)
  Function: Catalyzes the ATP-dependent conversion of 7-carboxy-7-deazaguanine (CDG) to 7-cyano-7-deazaguanine (preQ(0)).
  Evidence for the pathway: by sequence model

Pathway: 7-cyano-7-deazaguanine biosynthesis (purine metabolism) in Mesorhizobium japonicum (strain LMG 29417 / CECT 9101 / MAFF 303099) (Mesorhizobium loti (strain MAFF 303099)).
